RusE, FAD-linked oxidoreductase (MITE MITE0000305; uniprot W6QN83, genpept CDM37416.1)

Organism: Penicillium roqueforti (strain FM164)
Cofactors: FAD

Reaction 1: reduction. Reduction of an aldehyde to a hydroxyl moiety
  CCCCCC=CCCc1cccc(O)c1C=O => CCCCCC=CCCc1cccc(O)c1CO (oxidoreductase reduces aldehyde to hydroxyl)
  reaction SMARTS: [#6:1]1:[#6:5]:[#6:6]:[#6:4](-[#6:10]-[#6:11]-[#6:12]=[#6:13]-[#6:14]-[#6:15]-[#6:16]-[#6:17]-[#6:18]):[#6:2](-[#6:8]=[#8:9]):[#6:3]:1-[#8:7]>>[#6:1]1:[#6:5]:[#6:6]:[#6:4](-[#6:10]-[#6:11]-[#6:12]=[#6:13]-[#6:14]-[#6:15]-[#6:16]-[#6:17]-[#6:18]):[#6:2](-[#6:8]-[#8:9]):[#6:3]:1-[#8:7]
  evidence: Heterologous expression, Inference from genomic data and chemical structure, Knock-out studies; doi:10.1021/acs.orglett.5c00328

References: doi:10.1021/acs.orglett.5c00328